4-hydroxy-2-nonenal
Mesocricetus auratus, Comparative Toxicogenomics Database, MeSH C027576

Effects on cell and tissue processes:
- Hydrogen inhibits the reaction [[Oxygen deficiency results in increased lipid oxidation] which results in increased abundance of 4-hydroxy-2-nonenal], in Heart Ventricles, Myocardium (PMID 25281567)
- [Oxygen deficiency results in increased lipid oxidation] which results in increased abundance of 4-hydroxy-2-nonenal, in Heart Ventricles, Myocardium (PMID 25281567)
